# Cobalamin regulon

Organism: Mycobacterium marinum M
Source: RegPrecise 3
Regulator type: RNA regulatory element
Size: 5 genes in 3 operons
Method: comparative genomics reconstruction; positions are relative to the first gene's start codon

Regulated operons:
Operon MMAR_5098-cbtA-phoE
  Element: GTTTACACTGGCCGG... at -147 (score 24.6)
  MMAR_5098: Hypothetical protein
  cbtA (MMAR_5097): Predicted cobalt transporter CbtA
  phoE (MMAR_5096): Probable phosphoglycerate mutase
Operon metE
  Element: AAGAGGGAATCCGGT... at -306 (score 77.3)
  metE (MMAR_4328): 5-methyltetrahydropteroyltriglutamate--homocysteine methyltransferase (EC 2.1.1.14)
Operon cbtG
  Element: GTTGTCGGCATCAAG... at -433 (score 72.2)
  cbtG (MMAR_2944): Predicted cobalt transporter

Biological process: Cobalamin biosynthesis
Effector: Adenosylcobalamin
Regulator family: RF00174
Regulog: Cobalamin - Mycobacteriaceae
